TMEM214: pathway-derived functional interactions
Reactome functional interaction network. Organism: Homo sapiens.

- TMEM214 is acted on by [expression control] EP300.